Relations of Homo sapiens PRC1 in PhosphoSitePlus, through Pathway Commons

PRC1 has its phosphorylation controlled by CDK1 [PMID 16603632, 16964243, 17351640, 17512944, 18212344, 18691976 and 25 more]; CDK16 [PMID 16603632, 16964243, 17351640, 17512944, 18212344, 18691976 and 25 more]; FYN [PMID 20190765, 21403953, 21447384, 21712546, 22461510, 25159151 and 2 more]; PLK1 [PMID 17351640, 19369195, 20097925, 22621898, 23911959, 23940115 and 2 more]; SRC [PMID 20190765, 21403953, 21447384, 21712546, 22461510, 25159151 and 2 more].